Curated chemical-gene interactions, Comparative Toxicogenomics Database
Organism: Canis lupus familiaris

Effects on cell and tissue processes:
- the compound results in increased reactive oxygen species metabolic process, in Madin Darby Canine Kidney Cells (PMID 21384498)

Compound: Particulate Matter (MeSH D052638)
